MNXR187000: reaction in the MetaNetX namespace

Reaction: (2E)-octenoyl-CoA (MNXM1106007) + N-(3-aminopropyl)hydroxylamine (MNXM12418) = CoA (MNXM727276) + N3-oct-2-enoyl-N3-hydroxy-1,3-diaminopropane (MNXM818911)
Mass and charge balanced.
Compounds:
- (2E)-octenoyl-CoA (MNXM1106007; chebi:62242), C29H44N7O17P3S, charge -4, SMILES CCCCC/C=C/C(=O)SCCNC(=O)CCNC(=O)[C@H](O)C(C)(C)COP(=O)([O-])OP(=O)([O-])OC[C@H]1O[C@@H](N2C=NC3=C2N=CN=C3N)[C@H](O)[C@@H]1OP(=O)([O-])[O-]
- N-(3-aminopropyl)hydroxylamine (MNXM12418; metacycM:CPD-1022), C3H11N2O, charge 1, SMILES [NH3+]CCCNO
- CoA (MNXM727276; chebi:57287), C21H32N7O16P3S, charge -4, SMILES CC(C)(COP(=O)([O-])OP(=O)([O-])OC[C@H]1O[C@@H](N2C=NC3=C2N=CN=C3N)[C@H](O)[C@@H]1OP(=O)([O-])[O-])[C@@H](O)C(=O)NCCC(=O)NCCS
- N3-oct-2-enoyl-N3-hydroxy-1,3-diaminopropane (MNXM818911; metacycM:CPD-21027), C11H23N2O2, charge 1, SMILES CCCCC/C=C/C(=O)N(O)CCC[NH3+]
EC numbers: 2.3.1

The same reaction in each source database:
- MetaCyc RXN-19515: N-(3-aminopropyl)hydroxylamine + (2E)-oct-2-enoyl-CoA => N3-oct-2-enoyl-N3-hydroxy-1,3-diaminopropane + coenzyme A
- ModelSEED rxn46661: (2E)-Octenoyl-CoA + N4-hydroxy-1-aminopropane = CoA + N3-oct-2-enoyl-N3-hydroxy-1,3-diaminopropane
